Curated lipid reactions of one Homo sapiens enzyme (SwissLipids):

1. Ganglioside GA1 (d18:1) + CMP-N-acetyl-beta-neuraminate => Ganglioside GM1b (d18:1) + H+ + CMP(2-) (RHEA:47561)
2. CMP-N-acetyl-beta-neuraminate + Ganglioside GM1 (d18:1) => H+ + CMP(2-) + Ganglioside GD1a (d18:1) (RHEA:18022)

Together, these records describe ST3GAL4 (CMP-N-acetylneuraminate-beta-galactosamide-alpha-2,3-sialyltransferase 4, Q11206), Homo sapiens.